MNXR154306: Acyl-CoA: diacylglycerol acyltransferase (14:0/14:0/16:1(9Z))

Reaction: Triacylglycerol (14:0/14:0/16:1(9Z)) (MNXM1094158) + CoA (MNXM727276) = (9Z)-hexadecenoyl-CoA (MNXM1364251) + 1,2 ditetradecanoylglycerol (MNXM2902)
Not balanced or not checked.
Compounds:
- Triacylglycerol (14:0/14:0/16:1(9Z)) (MNXM1094158; biggM:tag1401401619Z)
- CoA (MNXM727276; chebi:57287), C21H32N7O16P3S, charge -4, SMILES CC(C)(COP(=O)([O-])OP(=O)([O-])OC[C@H]1O[C@@H](N2C=NC3=C2N=CN=C3N)[C@H](O)[C@@H]1OP(=O)([O-])[O-])[C@@H](O)C(=O)NCCC(=O)NCCS
- (9Z)-hexadecenoyl-CoA (MNXM1364251; chebi:61540), C37H60N7O17P3S, charge -4, SMILES CCCCCC/C=C\CCCCCCCC(=O)SCCNC(=O)CCNC(=O)[C@H](O)C(C)(C)COP(=O)([O-])OP(=O)([O-])OC[C@H]1O[C@@H](N2C=NC3=C2N=CN=C3N)[C@H](O)[C@@H]1OP(=O)([O-])[O-]
- 1,2 ditetradecanoylglycerol (MNXM2902; chebi:83320), C31H60O5, charge 0, SMILES CCCCCCCCCCCCCC(=O)OCC(CO)OC(=O)CCCCCCCCCCCCC

The same reaction in each source database:
- BiGG ACOADAGAT_MYRS_MYRS_HDE_c (Acyl-CoA: diacylglycerol acyltransferase (14:0/14:0/16:1(9Z))): Coenzyme A + Triacylglycerol (14:0/14:0/16:1(9Z)) = 1,2-Diacyl-sn-glycerol (ditetradecanoyl, n-C14:0) + Hexadecenoyl-CoA (n-C16:1CoA)
